A pathway in Homo sapiens.

Interactions (the order is not curated; it follows the arrows of the diagram):
1. Acetyl-CoA [mitochondria] + (ATP, CO₂) leads to Malonyl-CoA [mitochondria] (catalysed by ACACA [mitochondria])
2. Malonyl-CoA [mitochondria] leads to Malonyl-ACP [mitochondria] (catalysed by MCAT [mitochondria])
3. Malonyl-ACP [mitochondria] leads to 3-Ketoacyl-ACP [mitochondria] + (ATP, CO₂) (catalysed by KAS (OXSM) [mitochondria])
4. 3-Ketoacyl-ACP [mitochondria] + (H, NADPH) leads to 3-Hydroxyacyl-ACP [mitochondria] + NADP [mitochondria] (catalysed by HSD17B12 [mitochondria])
5. 3-Hydroxyacyl-ACP [mitochondria] leads to Trans-2-enoyl-ACP [mitochondria] + water [mitochondria] (catalysed by HTD2 [mitochondria])
6. Trans-2-enoyl-ACP [mitochondria] + (H, NADPH) leads to Acyl-ACP [mitochondria] + NADP [mitochondria] (catalysed by MECR [mitochondria])
7. Acyl-ACP [mitochondria] leads to Acetyl/Acyl-ACP [mitochondria] (dashed line)
8. Acyl-ACP [mitochondria] leads to Medium/Long-chain fatty acids [mitochondria]
9. Acyl-ACP [mitochondria] leads to Octanoyl-ACP [mitochondria]
10. Acetyl/Acyl-ACP [mitochondria] leads to 3-Ketoacyl-ACP [mitochondria] (catalysed by KAS (OXSM) [mitochondria])

Genes and proteins (6): MECR, HSD17B12, HTD2, ACACA, MCAT, OXSM

Metabolites: H (CHEBI:15378), Malonyl-CoA (HMDB0001175), 3-Ketoacyl-ACP (CHEBI:57347), Malonyl-ACP (KEGG Compound C01209), Octanoyl-ACP (CHEBI:7725), Acetyl-CoA (HMDB0001206), ATP (HMDB0000538), CO₂ (HMDB0001967), 3-Hydroxyacyl-ACP (CHEBI:57318), Trans-2-enoyl-ACP (KEGG Compound C05748), Acyl-ACP, Medium/Long-chain fatty acids, Acetyl/Acyl-ACP (Wikidata Q59811305), NADP (HMDB0000217), NADPH (HMDB0000221), water (HMDB0002111)

This is the pathway: Mitochondrial fatty acid synthesis pathway
Organism: Homo sapiens. WikiPathways WP4317.
Classified as: citric acid cycle pathway; classic metabolic pathway

Schematic presentation of the sequence of events. The indicated abbreviations follow the nomenclature used for the human enzymes and proteins. ACC, acetyl-CoA carboxylase; MCT, malonyl-CoA transferase; ACP, acyl-carrier protein; KAS, ketoacyl synthase; KAR, ketoacyl reductase; HTD2, hydroxyacyl-thioester reductase type 2; ETR, enoyl-thioester reductase. [J. Kastaniotis et al 2010]

Diagram labels: Mitochondrion
Notes on components:
- Acetyl-CoA: The ChEBI ID with the correct charge is: 57288
- ATP: The ChEBI ID with the correct charge is: 30616
- NADPH: The ChEBI ID with the correct charge is: 57783
References:
- Krebs HA et al. (1952) The conversion of citrate into cis-aconitate and isocitrate in the presence of aconitase. Biochem J. PMID 13018271
- Sheu KF et al. (1999) The alpha-ketoglutarate dehydrogenase complex. Ann N Y Acad Sci. PMID 10672230
- Fernandez CA et al. (1995) Modeling of liver citric acid cycle and gluconeogenesis based on 13C mass isotopomer distribution analysis of intermediates. J Biol Chem. PMID 7730305
- Lawson AM et al. (1976) Urinary organic acids in man. I. Normal patterns. Clin Chem. PMID 949837
- Johnson JD et al. (1998) Characterization of the ATP- and GTP-specific succinyl-CoA synthetases in pigeon. The enzymes incorporate the same alpha-subunit. J Biol Chem. PMID 9765290
- Liu TC et al. (1993) Identification of two missense mutations in a dihydrolipoamide dehydrogenase-deficient patient. Proc Natl Acad Sci U S A. PMID 8506365
- Des Rosiers C et al. (1994) Reversibility of the mitochondrial isocitrate dehydrogenase reaction in the perfused rat liver. Evidence from isotopomer analysis of citric acid cycle intermediates. J Biol Chem. PMID 7961626
- Hiltunen JK et al. (2009) Mitochondrial fatty acid synthesis type II: more than just fatty acids. J Biol Chem. PMID 19028688
- Lambeth DO et al. (2004) Expression of two succinyl-CoA synthetases with different nucleotide specificities in mammalian tissues. J Biol Chem. PMID 15234968
- Hiltunen JK et al. (2010) Mitochondrial fatty acid synthesis and respiration. Biochim Biophys Acta. PMID 20226757
- Hoek JB et al. (1988) Physiological roles of nicotinamide nucleotide transhydrogenase. Biochem J. PMID 3052428
- Greksák M et al. (1982) Citrate synthesis in intact rat-liver mitochondria is irreversible. Eur J Biochem. PMID 7060582
- Sazanov LA et al. (1994) Proton-translocating transhydrogenase and NAD- and NADP-linked isocitrate dehydrogenases operate in a substrate cycle which contributes to fine regulation of the tricarboxylic acid cycle activity in mitochondria. FEBS Lett. PMID 8187868
- Gabriel JL et al. (1986) Activity of purified NAD-specific isocitrate dehydrogenase at modulator and substrate concentrations approximating conditions in mitochondria. Metabolism. PMID 3724458
- Des Rosiers C et al. (1995) Isotopomer analysis of citric acid cycle and gluconeogenesis in rat liver. Reversibility of isocitrate dehydrogenase and involvement of ATP-citrate lyase in gluconeogenesis. J Biol Chem. PMID 7730304
- Comte B et al. (2002) Reverse flux through cardiac NADP(+)-isocitrate dehydrogenase under normoxia and ischemia. Am J Physiol Heart Circ Physiol. PMID 12234803